Organism: Homo sapiens

Regulation collected from pathway and interaction resources:
- Binding partners, no direction known: AP2M1 [HPRD, SPIKE; PMID 16189514, 16713569]; DPPA4 [HPRD, SPIKE; PMID 16189514]; DVL2 [HPRD, SPIKE; PMID 16189514, 16713569]; DVL3 [HPRD, SPIKE; PMID 16189514]; FXR2 [HPRD, SPIKE; PMID 16189514, 16713569]; MCM10 [HPRD, SPIKE; PMID 16189514]; MOAP1 [HPRD, SPIKE; PMID 16189514, 16713569]; PBXIP1 [HPRD, SPIKE; PMID 16189514, 16713569]; PLOD3 [HPRD, SPIKE; PMID 16189514]; SDCBP2 [HPRD, SPIKE; PMID 16189514]; SETD5 [HPRD, SPIKE; PMID 16189514]; SPOP [HPRD, SPIKE; PMID 16189514]; U2AF2 [HPRD, SPIKE; PMID 16189514, 16713569]; VTA1 [HPRD, SPIKE; PMID 16189514]; ZCCHC10 [HPRD, SPIKE; PMID 16189514]; ZNF250 [HPRD, SPIKE; PMID 16189514]

Intercellular roles and location: intracellular

Target: DPPA2
Identifier: Q7Z7J5
Protein name: Developmental pluripotency-associated protein 2